Curated chemical-gene interactions, Comparative Toxicogenomics Database
Organism: Sus scrofa

The compound analog results in decreased activity of protein:
- MAOA, MAOB (PMID 33359020)

The compound analog affects the activity of protein:
- CS (PMID 33359020)

The compound results in increased activity of protein:
- CS (PMID 33359020)

Effects on cell and tissue processes:
- the compound analog results in decreased mitochondrial electron transport, succinate to ubiquinone, in Brain, Mitochondria (PMID 33359020)
- [the compound analog results in decreased mitochondrial electron transport, succinate to ubiquinone] which results in decreased metabolism of Oxygen, in Brain, Mitochondria (PMID 33359020)
- the compound results in decreased mitochondrial electron transport, succinate to ubiquinone, in Brain, Mitochondria (PMID 33359020)
- [the compound results in decreased mitochondrial electron transport, succinate to ubiquinone] which results in decreased metabolism of Oxygen, in Brain, Mitochondria (PMID 33359020)
- the compound analog results in increased negative regulation of mitochondrial electron transport, NADH to ubiquinone, in Brain, Mitochondria (PMID 33359020)
- [the compound analog results in increased negative regulation of mitochondrial electron transport, NADH to ubiquinone] which affects the metabolism of Oxygen, in Brain, Mitochondria (PMID 33359020)
- the compound results in increased negative regulation of mitochondrial electron transport, NADH to ubiquinone, in Brain, Mitochondria (PMID 33359020)
- [the compound results in increased negative regulation of mitochondrial electron transport, NADH to ubiquinone] which results in decreased metabolism of Oxygen, in Brain, Mitochondria (PMID 33359020)

Compound: frentizole (MeSH C013997)
